Oncogenic circuit involving FUS-DDIT3, the IGF-IR/PI3K/AKT pathway, and the Hippo/YAP1 axis in MLS
Fusion protein-driven IGF-IR/PI3K/AKT signals deregulate Hippo pathway promoting oncogenic cooperation of YAP1 and FUS-DDIT3 in myxoid liposarcoma. Ruth Berthold, et al. Oncogenesis. 2022 Dec;11(1):20. PMC9033823, F6

FUS-DDIT3-dependent induction of IGF2 establishes an autocrine IGF-II/IGF-IR signaling loop, contributing to IGF-IR/PI3K/AKT pathway activation in MLS. IGF-IR and PI3K-transmitted signals interfere with the Hippo kinase LATS1, which is a direct negative regulator of YAP1, thereby promoting nuclear accumulation of transcriptionally active YAP1. In the nucleus, FUS-DDIT3 complexes with YAP1/TEAD. FUS-DDIT3 and YAP1 co-regulate oncogenic gene expression programs affecting proliferation, cell cycle progression, apoptosis, and adipogenesis.

Text mining of the figure suggests these Homo sapiens genes: YAP1, LATS1, IGF2
